FGF2 (fibroblast growth factor 2) (part 1 of 3)
Homo sapiens, CollecTRI2

Regulator class: candidate transcription cofactor
Content: signed links from curated resources and from text mining of abstracts (ExTRI2); counts in brackets are statements of an increase or a decrease

Activated targets (706):
- ABCD2: ExTRI2; PMID 23225827
- ABL1: ExTRI2; PMID 18353972
- ACAN: ExTRI2 (13 up, 5 down); PMID 30779059, 25743336, 22488450, 22728881, 19968598, 19107653, 24372705, 15194433 and 9 more
- ADA: ExTRI2 (5 up, 0 down); PMID 33025426, 30598426
- ADAMTS1: ExTRI2; PMID 16628358
- ADGRL4: ExTRI2; PMID 23871637
- ADIPOQ: ExTRI2 (3 up, 1 down); PMID 30603384, 30724135, 21815803, 21539890
- ADM: ExTRI2; PMID 19616043
- AGR2: ExTRI2; PMID 30055941
- AKR1B1: ExTRI2; PMID 7498172
- AKR1B10: ExTRI2; PMID 7510692
- AKT1: ExTRI2 (64 up, 4 down); PMID 11196459, 22300708, 22227366, 27376575, 27493838, 31203572, 11313884, 23613227 and 53 more
- ALB: ExTRI2 (6 up, 2 down); PMID 15464234, 24652712, 15959514, 18666263, 24559483, 32153399, 17627621, 21152936
- ALDH1A1: ExTRI2; PMID 23803205
- AMD1: ExTRI2 (4 up, 0 down); PMID 11787064
- ANGPT1: ExTRI2 (2 up, 1 down); PMID 20112075, 16628358, 35198635
- ANGPT2: ExTRI2 (2 up, 0 down); PMID 20112075, 18364383
- ANK1: ExTRI2 (3 up, 1 down); PMID 16546821, 35801357, 17552941
- ANKH (ANKH inorganic pyrophosphate transport regulator): ExTRI2, SIGNOR (5 up, 0 down); PMID 19049325, 21678127, 30526676
- ANPEP: ExTRI2 (3 up, 0 down); PMID 16685268, 12406907
- ANXA6: ExTRI2; PMID 18243528
- APP: ExTRI2 (3 up, 1 down); PMID 8347831, 9106263, 1611474, 22042871
- AQP3: ExTRI2 (5 up, 0 down); PMID 23468877
- AQP5: ExTRI2 (4 up, 1 down); PMID 31358811, 29361536, 20497026, 27025261, 31731180
- AREG (amphiregulin): ExTRI2; PMID 10579352
- ARHGEF6: ExTRI2; PMID 26970009
- ARHGEF7 (Rho guanine nucleotide exchange factor 7): ExTRI2; PMID 16954223
- ASCL1: ExTRI2 (4 up, 4 down); PMID 16496354, 25863132, 12584723, 15484817
- ATF4: ExTRI2 (13 up, 0 down); PMID 19913500, 21806973, 20306012
- ATP2B2: ExTRI2; PMID 14555210
- AXL: ExTRI2; PMID 9758639
- B2M: ExTRI2; PMID 1932134
- BAG1: ExTRI2 (3 up, 0 down); PMID 11145569
- BAG3: ExTRI2 (6 up, 0 down); PMID 20962586, 18469860, 25361773
- BCL2: ExTRI2 (41 up, 13 down); PMID 15740593, 20526813, 22007303, 25426952, 9009090, 9403728, 9401817, 21916846 and 34 more
- BCL2A1: ExTRI2 (2 up, 0 down); PMID 22617452
- BCL2L1: ExTRI2 (10 up, 0 down); PMID 22617452, 16810323, 11723820, 10602518, 22431522, 11815602, 21906308, 21037114 and 1 more
- BCL6B: ExTRI2 (3 up, 0 down); PMID 22491947, 32124159
- BDNF: ExTRI2 (16 up, 0 down); PMID 16269011, 9264017, 18655198, 15380477, 30369869, 17268847, 9191599, 20542127
- BFSP1: ExTRI2; PMID 16723472
- BGLAP: ExTRI2 (39 up, 13 down); PMID 11597027, 12110689, 8140927, 8631781, 21306641, 14517885, 22145747, 22515889 and 38 more
- BIRC5: ExTRI2; PMID 26208097
- BMI1: ExTRI2; PMID 30675361
- BMP15: ExTRI2; PMID 33434172
- BMP2: ExTRI2, SIGNOR (18 up, 2 down); PMID 15780951, 15731686, 16217482, 26045803, 35224622, 25057185, 15765505, 21306641 and 6 more
- BMP7: ExTRI2 (3 up, 0 down); PMID 35224622, 16873559, 9693150
- C1QBP: ExTRI2 (2 up, 0 down); PMID 30159917
- CACNA1C: ExTRI2; PMID 22578081
- CALB1: ExTRI2 (5 up, 0 down); PMID 9168831, 23421678, 11102578, 8583504
- CALB2: ExTRI2; PMID 9749798
- CALCA: ExTRI2; PMID 2885176, 7582127, 2449340
- CALM1: ExTRI2; PMID 16507899
- CAMK4: ExTRI2; PMID 11324421
- CASP8: ExTRI2; PMID 28693129
- CAV1: ExTRI2 (6 up, 1 down); PMID 27170156, 27909976, 29299743, 21445970, 10336480, 19903767
- CCK: ExTRI2 (3 up, 0 down); PMID 10077003, 24121132, 11325512
- CCL14: ExTRI2; PMID 26079890
- CCL2: ExTRI2 (5 up, 1 down); PMID 12057924, 22189091, 9407497, 20951295, 18329832, 23631839
- CCL20: ExTRI2; PMID 20951295
- CCL3: ExTRI2; PMID 20951295
- CCL5: ExTRI2; PMID 9407497
- CCN3: ExTRI2 (2 up, 0 down); PMID 12149257
- CCNA2: ExTRI2 (3 up, 2 down); PMID 22836368, 11850809, 19304911, 9135019, 16399861
- CCNB1: ExTRI2 (5 up, 0 down); PMID 28416318, 31932202
- CCND1: ExTRI2 (53 up, 1 down); PMID 12235165, 17508424, 18404517, 32557854, 32038161, 15711060, 33033110, 23211630 and 37 more
- CCND2: ExTRI2 (2 up, 0 down); PMID 12151540, 24434631, 10930570
- CCND3: ExTRI2; PMID 9528994
- CCNE1 (cyclin E1): ExTRI2 (3 up, 0 down); PMID 30804659, 29363574
- CCNF: ExTRI2; PMID 18337564
- CCNL2: ExTRI2 (2 up, 0 down); PMID 15141722, 20354121, 9135019
- CCP110: ExTRI2; PMID 35810356
- CD24: ExTRI2; PMID 31323479
- CD274: ExTRI2 (5 up, 0 down); PMID 36963391, 37489553, 29901173, 28693256
- CD34: ExTRI2 (5 up, 2 down); PMID 21091327, 27773739, 9461038, 28791357, 27685949, 35422300, 27043316
- CD44: ExTRI2 (11 up, 0 down); PMID 18504136, 22634473, 9242547, 37644502, 7544118, 26091086, 20857427, 7576948 and 3 more
- CD47: ExTRI2; PMID 36648447
- CD55 (CD55 molecule (Cromer blood group)): ExTRI2 (7 up, 0 down); PMID 11832343
- CDC25A: ExTRI2; PMID 20811053
- CDC42: ExTRI2 (2 up, 0 down); PMID 19103160, 16723445
- CDC5L: ExTRI2 (2 up, 0 down); PMID 11694351
- CDH11: ExTRI2; PMID 18594386, 36050483
- CDH13: ExTRI2; PMID 16273386
- CDH2: ExTRI2 (4 up, 0 down); PMID 11180398, 20051668, 16554022, 33463102
- CDK1: ExTRI2 (5 up, 0 down); PMID 28416318, 31932202
- CDK2: ExTRI2 (5 up, 1 down); PMID 30804659, 29363574, 22836368, 11313939
- CDK20 (cyclin dependent kinase 20): ExTRI2 (5 up, 1 down); PMID 16934908, 10912781, 8662985
- CDK4: ExTRI2 (5 up, 0 down); PMID 11889462, 20354121, 12657588, 9135019, 12939297
- CDK5: ExTRI2; PMID 17081516
- CDKN1A (cyclin dependent kinase inhibitor 1A): ExTRI2 (22 up, 10 down); PMID 19477940, 19107841, 16609829, 11384971, 10511312, 11767002, 11850809, 17532297 and 15 more
- CDX4: ExTRI2 (2 up, 0 down); PMID 23038246, 27340869
- CEBPA: ExTRI2 (3 up, 1 down); PMID 23448571, 30603384, 9030731, 26154243
- CEBPB: ExTRI2 (3 up, 0 down); PMID 8725173, 26154243, 9030731
- CEBPD: ExTRI2 (2 up, 0 down); PMID 26154243, 9030731
- CHAT: ExTRI2 (18 up, 3 down); PMID 1711096, 2381575, 2594195, 26320023, 2533096, 2771166, 12106044, 1861160 and 10 more
- CHL1: ExTRI2 (3 up, 0 down); PMID 17611275, 12605410
- CHRNA3: ExTRI2; PMID 31358811
- CHUK: ExTRI2; PMID 15114132
- CIDEC: ExTRI2; PMID 30724135
- CITED1: ExTRI2; PMID 9683535
- CITED2: ExTRI2; PMID 17283246
- CKB (creatine kinase B): ExTRI2 (2 up, 0 down); PMID 9252460
- CLDN1: ExTRI2; PMID 33422356
- CLDN5: ExTRI2 (3 up, 0 down); PMID 20665675, 26687235, 27170156, 33959949
- CLEC3B: ExTRI2; PMID 8941674
- CMPK1: ExTRI2; PMID 19290024
- CNTN5: ExTRI2; PMID 11694351
- COL2A1: ExTRI2 (5 up, 1 down); PMID 30779059, 20049852, 24372705, 26069703, 12112473
- COL6A1: ExTRI2; PMID 33964605
- CPT1A: ExTRI2; PMID 28412387
- CR1: ExTRI2; PMID 11409490
- CRIPTO3: ExTRI2; PMID 11409490
- CRYAA: ExTRI2 (2 up, 0 down); PMID 20478381, 26719333
- CSF1: ExTRI2 (15 up, 0 down); PMID 37709574, 1566815, 38125365, 2070045, 12749918, 10857771
- CSF2: ExTRI2 (3 up, 0 down); PMID 7662960, 23896963, 12711618
- CSF3: ExTRI2 (2 up, 0 down); PMID 16628358, 7662960
- CSNK2A2 (casein kinase 2 alpha 2): ExTRI2; PMID 10657989
- CSPG4: ExTRI2 (5 up, 0 down); PMID 34267322, 30887879, 21388874, 10571405, 8714520, 10358027
- CST6: ExTRI2; PMID 12065604
- CSTF2: ExTRI2; PMID 36113752
- CTF1: ExTRI2; PMID 17045289
- CTLA4 (cytotoxic T-lymphocyte associated protein 4): ExTRI2; PMID 32647635
- CTNNB1 (catenin beta 1): ExTRI2 (23 up, 2 down); PMID 27734223, 23211630, 26687235, 11745459, 27889473, 26547859, 26332075, 19056741 and 14 more
- CTNND1: ExTRI2; PMID 26687235
- CTSD: ExTRI2; PMID 1822391
- CTSK: ExTRI2 (4 up, 1 down); PMID 10896947, 19013265, 33632010
- CTSL: ExTRI2 (5 up, 0 down); PMID 21350328, 29169406, 9255106, 12164864, 10390549
- CTSS (cathepsin S): ExTRI2; PMID 10390549
- CXCL14: ExTRI2 (2 up, 0 down); PMID 35439170
- CXCL16 (C-X-C motif chemokine ligand 16): ExTRI2; PMID 32496882
- CXCL6: ExTRI2; PMID 22827607, 37562758
- CXCL8: ExTRI2 (8 up, 1 down); PMID 34408157, 31025289, 9407497, 23047036, 18253936, 20951295, 18975307
- CXCR4: ExTRI2 (9 up, 0 down); PMID 12791666, 10686595, 10233851, 21422919, 15164986
- CYGB: ExTRI2 (3 up, 0 down); PMID 28916723
- CYP3A4: ExTRI2; PMID 16616366
- DBX2: ExTRI2; PMID 34267208
- DCSTAMP: ExTRI2; PMID 33632010
- DDX4: ExTRI2; PMID 18719225
- DES: ExTRI2 (3 up, 1 down); PMID 8675651, 8995747, 14507672, 21601005
- DKK2: ExTRI2; PMID 21987573
- DLG2: ExTRI2; PMID 23794785
- DLL4: ExTRI2 (2 up, 0 down); PMID 31531237
- DMP1: ExTRI2 (10 up, 2 down); PMID 21678127, 23047036, 35816114, 31318999, 25823776, 29215722, 20934405, 18442933 and 2 more
- DRD2: ExTRI2; PMID 30187276
- DSPP: ExTRI2 (12 up, 3 down); PMID 22515889, 15541395, 31318999, 31374250, 25823776, 35816114, 18442933, 26276371 and 3 more
- DUSP6: ExTRI2 (2 up, 0 down); PMID 29168882, 29630097
- E2F1: ExTRI2; PMID 20354121
- EDNRA: ExTRI2; PMID 12851419
- EDNRB: ExTRI2 (2 up, 3 down); PMID 9595426, 22145714
- EEF2: ExTRI2 (2 up, 0 down); PMID 21778808
- EFNB1: ExTRI2; PMID 17255342
- EGFR: ExTRI2 (7 up, 2 down); PMID 19637492, 8425916, 22740960, 10398068, 24294177, 15226258, 2818588, 23763269 and 2 more
- EGR1 (early growth response 1): ExTRI2 (31 up, 0 down); PMID 10079272, 7477016, 29168882, 27133954, 7566486, 28771625, 16771184, 19721135 and 14 more
- EIF2AK2: ExTRI2; PMID 32432671
- EIF2AK3: ExTRI2 (3 up, 0 down); PMID 30838090, 28662672, 20458746
- EIF4E: ExTRI2 (2 up, 0 down); PMID 34445704, 18243528
- ELK1: ExTRI2 (3 up, 0 down); PMID 27789988, 11997521
- EN1: ExTRI2; PMID 19332307
- ENO2: ExTRI2 (3 up, 0 down); PMID 12753072, 33300053, 19704961, 25464800
- ENPP1: ExTRI2, SIGNOR (8 up, 1 down); PMID 19049325, 21678127, 8822342, 35801357, 21930712
- ENPP2: ExTRI2; PMID 15027116
- EPHA2: ExTRI2; PMID 31403678
- EPHA5: ExTRI2; PMID 20875442
- EPHB1: ExTRI2 (6 up, 1 down); PMID 11807811, 11359865, 28529071, 17565513, 15194433, 17255342, 11926263, 21151668
- EPHB2 (EPH receptor B2): ExTRI2 (4 up, 0 down); PMID 15625285, 24848261, 21464042
- ERG: ExTRI2; PMID 33425737
- ESAM: ExTRI2; PMID 16818728
- ESM1 (endothelial cell specific molecule 1): ExTRI2; PMID 19458546
- ESR1: ExTRI2 (2 up, 0 down); PMID 24649034, 11083859
- ETS1: ExTRI2 (6 up, 0 down); PMID 20645833, 31219744, 10429657, 21424123, 11556732, 10211993, 18625704, 8952701
- ETV4: ExTRI2 (2 up, 0 down); PMID 29168882, 26215568
- ETV5: ExTRI2 (4 up, 0 down); PMID 22491947, 17574550
- EZH2: ExTRI2 (2 up, 0 down); PMID 35177106, 28515962, 29408056
- F11R: ExTRI2; PMID 16418218
- F2 (coagulation factor II, thrombin): ExTRI2; PMID 8449935
- F2R: ExTRI2; PMID 7955141
- F2RL1: ExTRI2 (3 up, 0 down); PMID 16687155
- F3: ExTRI2 (4 up, 0 down); PMID 14613528, 10825549
- F9: ExTRI2; PMID 7584074
- FABP4: ExTRI2 (2 up, 1 down); PMID 19625659, 30603384, 19228449
- FABP5: ExTRI2; PMID 30603384
- FAP (fibroblast activation protein alpha): ExTRI2; PMID 35951441
- FASLG: ExTRI2; PMID 10381819
- FFAR1: ExTRI2; PMID 20592462
- FGF1: ExTRI2 (5 up, 0 down); PMID 9184088, 8576258
- FGF10: ExTRI2; PMID 11591823
- FGF16: ExTRI2 (3 up, 0 down); PMID 23600527, 16628358
- FGF23: ExTRI2 (6 up, 0 down); PMID 19933269, 25752607, 22836867, 34245331, 29718273, 25389287
- FGF3: ExTRI2 (4 up, 0 down); PMID 21483728, 2278877, 9753686, 2469690
- FGF4: ExTRI2; PMID 2469690
- FGF7: ExTRI2; PMID 29847822, 11591823
- FGFR1: ExTRI2, GOA (59 up, 11 down); PMID 24463821, 30210273, 33285208, 28923346, 21608080, 8621430, 18692028, 36834747 and 78 more
- FGFR3: ExTRI2 (5 up, 4 down); PMID 33285208, 25833395, 21835001, 25464167, 16972247, 21608080, 30343534, 7536664 and 4 more
- FGFR4: ExTRI2 (3 up, 0 down); PMID 21608080, 7545743, 16093398
- FLT1: ExTRI2 (12 up, 0 down); PMID 18253936, 18625704, 29611116, 34433435, 21306641, 23173745, 9400373, 24874473 and 2 more
- FLT4: ExTRI2 (5 up, 0 down); PMID 30798579, 22793042
- FMOD: ExTRI2; PMID 16563175
- FN1: ExTRI2 (37 up, 3 down); PMID 17252537, 8142168, 21445528, 21306641, 32721022, 29363574, 12689941, 18257838 and 32 more
- FOLH1 (folate hydrolase 1): ExTRI2; PMID 23250823
- FOS: ExTRI2 (83 up, 2 down); PMID 8058201, 16137228, 15835820, 23047036, 7968349, 1309563, 21130871, 9501868 and 40 more
- FOSB: ExTRI2 (2 up, 0 down); PMID 30035358, 30177712
- FOSL1: ExTRI2 (4 up, 0 down); PMID 34493647, 11967999, 20371606, 11557580
- FOXA2: ExTRI2 (2 up, 0 down); PMID 16079311, 21855631
- FOXC2: ExTRI2; PMID 24372705
- FOXG1: ExTRI2; PMID 27606335
- FOXJ1: ExTRI2; PMID 19114013, 35810356
- FOXM1: ExTRI2; PMID 11461000
- FRS2: ExTRI2 (6 up, 2 down); PMID 29949765, 19458078, 35419302, 19597471, 12571252, 28947594, 7715438, 20576134 and 1 more
- FST: ExTRI2 (2 up, 0 down); PMID 7733960, 9042163, 1375907
- FTO: ExTRI2 (2 up, 0 down); PMID 35784556
- FUT8 (fucosyltransferase 8): ExTRI2; PMID 29983388
- FYN: ExTRI2; PMID 27349276
- FZD2: ExTRI2; PMID 10634799
- FZD4: ExTRI2; PMID 32714449
- GABRB1: ExTRI2; PMID 30187276
- GALNS: ExTRI2; PMID 19259985
- GALR1: ExTRI2; PMID 29168882
- GAP43: ExTRI2 (14 up, 0 down); PMID 9452304, 17697621, 8263968, 23082997, 25734497, 33723238, 12753072, 36878502 and 5 more
- GAS1: ExTRI2; PMID 15561781
- GAS5: ExTRI2; PMID 15561781
- GATA4: ExTRI2 (3 up, 0 down); PMID 26768755, 20443832, 27406998
- GCG: ExTRI2; PMID 28835141
- GCLM: ExTRI2 (2 up, 0 down); PMID 18042181
- GDE1: ExTRI2; PMID 21885851
- GDF9: ExTRI2 (2 up, 0 down); PMID 33434172, 34987985
- GDNF: ExTRI2 (26 up, 2 down); PMID 21130871, 22575563, 19721135, 8883950, 12093153, 17574550, 30370540, 26517751 and 3 more
- GFAP: ExTRI2 (30 up, 12 down); PMID 9537840, 14770186, 15769312, 12878680, 24013012, 26729092, 17611275, 8930367 and 33 more
- GFRA1: ExTRI2; PMID 12093153
- GGH: ExTRI2 (3 up, 0 down); PMID 8370706, 24939736, 7883846, 2452078
- GGT1: ExTRI2 (2 up, 0 down); PMID 12606343, 9472941, 8655599
- GHRH: ExTRI2; PMID 1620287
- GJA1: ExTRI2 (27 up, 6 down); PMID 7776963, 21511298, 19386724, 8831488, 22608743, 9742156, 10403569, 9436785 and 18 more
- GJA3 (gap junction protein alpha 3): ExTRI2 (2 up, 0 down); PMID 26265106, 28759642, 20443832
- GJC1: ExTRI2; PMID 21511298
- GJD2: ExTRI2; PMID 37644502
- GLB1: ExTRI2; PMID 18676845
- GLI1: ExTRI2; PMID 28363830, 16424016
- GLUL: ExTRI2 (2 up, 1 down); PMID 2906331, 1967574, 8971767, 26091086, 1683875
- GNL3: ExTRI2 (2 up, 0 down); PMID 18519946, 16282439
- GNRH1: ExTRI2 (9 up, 1 down); PMID 9335261, 18406728, 8641215, 2263621, 11012835, 8641214, 10819902, 12372008 and 3 more
- GPHA2: ExTRI2; PMID 1459210
- GPLD1: ExTRI2 (4 up, 0 down); PMID 8304417, 18358832
- GREM1 (gremlin 1, DAN family BMP antagonist): ExTRI2; PMID 22760161, 18334814, 23043794
- GRIA1: ExTRI2 (6 up, 0 down); PMID 8987751, 7595547, 22027176
- GRIA3: ExTRI2; PMID 8987751
- GRIK3: ExTRI2; PMID 8987751
- GRIK4: ExTRI2; PMID 8987751
- GRIK5: ExTRI2; PMID 8987751
- GRIN1: ExTRI2; PMID 9748305, 9742162
- GRIN2B: ExTRI2; PMID 22027176
- GRM3: ExTRI2; PMID 10544282
- GRM5: ExTRI2; PMID 10544282
- GSC: ExTRI2; PMID 21855631
- GSK3B: ExTRI2 (10 up, 5 down); PMID 27228974, 17714451, 22575563, 23082997, 31938238, 25435199, 26750157, 21987573 and 5 more
- GSR: ExTRI2 (3 up, 0 down); PMID 18042181, 7561872
- H19: ExTRI2; PMID 30948500, 33520460
- HAS1 (hyaluronan synthase 1): ExTRI2 (8 up, 0 down); PMID 32921552, 11378333, 17980161, 27696338, 25115594, 16249723, 26119035
- HAS2: ExTRI2 (9 up, 0 down); PMID 33434172, 27411786, 21049855, 11378333, 19746753, 25115594, 16249723
- HAVCR2: ExTRI2; PMID 32647635
- HBEGF: ExTRI2 (3 up, 0 down); PMID 10579352, 10334914, 9220349
- HCN4: ExTRI2; PMID 23728860
- HGF: ExTRI2 (49 up, 1 down); PMID 26597457, 34865351, 10518504, 26798059, 10067827, 12433837, 25115594, 18772314 and 17 more
- HHEX: ExTRI2; PMID 27909741
- HIF1A: ExTRI2 (22 up, 0 down); PMID 23693073, 15631803, 21810481, 30805934, 15714461, 32848793, 16399861, 17942638
- HK2: ExTRI2 (2 up, 0 down); PMID 36951300
- HLF: ExTRI2; PMID 19526458
- HMGA2: ExTRI2; PMID 26888666
- HMGCR (3-hydroxy-3-methylglutaryl-CoA reductase): ExTRI2; PMID 7842472
- HMOX1: ExTRI2 (13 up, 0 down); PMID 29152091, 28776762, 19682740, 31115924, 30159756
- HMX3: ExTRI2; PMID 11731242
- HOXA9: ExTRI2; PMID 27340869, 33924850
- HOXC8: ExTRI2; PMID 28695962
- HOXD9: ExTRI2 (2 up, 0 down); PMID 9324017
- HPCA (hippocalcin): ExTRI2 (3 up, 0 down); PMID 18183620
- HPSE: ExTRI2 (4 up, 0 down); PMID 11759110, 22102278, 16741978
- HRAS: ExTRI2; PMID 16710563
- HRH4: ExTRI2; PMID 16808994
- HSD17B13: ExTRI2; PMID 8239511, 1338722
- HSD17B6: ExTRI2; PMID 14699143
- HSF2: ExTRI2 (3 up, 0 down); PMID 14699143, 19556344, 17891780
- HSPA1B: ExTRI2 (2 up, 0 down); PMID 11368160, 37888538
- HSPB1: ExTRI2 (9 up, 0 down); PMID 23200779, 11368160, 11862762
- HSPG2: ExTRI2; PMID 17923001
- HTT: ExTRI2; PMID 11144959
- IBSP: ExTRI2 (36 up, 0 down); PMID 23485603, 11087753, 16466682, 18226471, 12952182, 20339243, 15048873, 22145747 and 13 more
- ID2: ExTRI2 (2 up, 0 down); PMID 19477940, 16273527
- IFNA1: ExTRI2; PMID 32432671
- IFNB1: ExTRI2; PMID 32432671
- IFNG: ExTRI2; PMID 1829652
- IFRD1: ExTRI2; PMID 12665168
- IFT88: ExTRI2 (4 up, 0 down); PMID 28901443
- IGF1: ExTRI2 (10 up, 16 down); PMID 9986738, 11779203, 21306641, 7538725, 16455048, 11347699, 12110427, 16628358 and 7 more
- IGF1R: ExTRI2 (8 up, 0 down); PMID 9030517, 9920898, 14550766, 19919531, 8625914, 10950308, 1649391
- IGF2R: ExTRI2; PMID 25358730
- IGFBP3: ExTRI2 (3 up, 0 down); PMID 10385400, 8754786
- IGFBP4: ExTRI2 (9 up, 1 down); PMID 7512498, 8754786, 9922226, 7538725, 7689954, 10192430
- IGKV2D-26: ExTRI2; PMID 8601606
- IGKV3D-25: ExTRI2 (2 up, 0 down); PMID 12297128, 12920206
- IGKV4-1: ExTRI2 (3 up, 1 down); PMID 10799645, 8077694, 8298194
- IGKV6D-21: ExTRI2 (2 up, 0 down); PMID 18047418, 17453970
- IKBKB: ExTRI2 (2 up, 0 down); PMID 15114132, 33706169
- IL10: ExTRI2; PMID 30135647
- IL11: ExTRI2 (2 up, 0 down); PMID 23047036, 35041980
- IL1A: ExTRI2; PMID 16753805, 28544332
- IL4: ExTRI2; PMID 33632989
- IL6: ExTRI2 (79 up, 10 down); PMID 8725173, 12517814, 37888538, 9376229, 10229675, 23250823, 10412048, 1655776 and 30 more
- INHBA: ExTRI2 (2 up, 0 down); PMID 15673690, 33029956, 23740825
- INHBE: ExTRI2; PMID 7587801
- INS (insulin): ExTRI2 (5 up, 0 down); PMID 16079311, 24743345, 11549073, 8013761, 37644502
- ITGA10: ExTRI2; PMID 33520460
- ITGA2: ExTRI2; PMID 19725104, 17453970
- ITGA3 (integrin subunit alpha 3): ExTRI2 (3 up, 0 down); PMID 16029323, 15538042, 23786209
- ITGA5: ExTRI2; PMID 16556686
- ITGA9: ExTRI2 (3 up, 0 down); PMID 30798579
- ITGAV: ExTRI2 (2 up, 0 down); PMID 11935158, 12750158
- ITGB1: ExTRI2 (3 up, 0 down); PMID 10508489, 8298194, 20855245, 33691117
- ITGB2 (integrin subunit beta 2): ExTRI2; PMID 10363158
- JAG1: ExTRI2; PMID 20436223, 28511663
- JAK2: ExTRI2; PMID 18788932
- JUN: ExTRI2 (9 up, 0 down); PMID 11833742, 15609298, 7744816, 8595121, 11241169, 18788932, 20016498
- JUNB: ExTRI2 (2 up, 0 down); PMID 30035358, 20371606, 8265655
- KCMF1: ExTRI2; PMID 15581609
- KCNMA1: ExTRI2; PMID 27097551
- KCNN4: ExTRI2 (6 up, 0 down); PMID 15662023, 25144362, 27124117
- KDM2B: ExTRI2 (2 up, 0 down); PMID 28515962, 29408056
- KDR: ExTRI2 (25 up, 0 down); PMID 10331422, 18253936, 23173745, 17211450, 29611116, 10913668, 10643294, 36077527 and 10 more
- KHDRBS1: ExTRI2; PMID 29152091
- KIT: ExTRI2 (3 up, 3 down); PMID 11807814, 24462355, 34987985, 22645180
- KITLG: ExTRI2 (6 up, 1 down); PMID 15062541, 10497307, 22645180, 32070425, 7593217, 15037588
- KLF2: ExTRI2; PMID 37705747
- KRT12: ExTRI2; PMID 23339091
- KRT14: ExTRI2 (3 up, 0 down); PMID 20855245
- KRT17: ExTRI2; PMID 19558792, 18979888
- KRT19: ExTRI2 (3 up, 0 down); PMID 20855245, 29925829
- KRT7: ExTRI2; PMID 33112944
- LAMA5: ExTRI2 (2 up, 0 down); PMID 8798427
- LAMB1: ExTRI2 (2 up, 0 down); PMID 1893936, 19912947
- LCN2: ExTRI2; PMID 7545679
- LDLR: ExTRI2 (4 up, 0 down); PMID 7510705
- LGALS3: ExTRI2; PMID 14622091
- LGR5: ExTRI2; PMID 23822979
- LHX8: ExTRI2; PMID 34987985
- LIF (LIF interleukin 6 family cytokine): ExTRI2 (2 up, 0 down); PMID 35041980, 7933804
- LMX1A: ExTRI2 (2 up, 1 down); PMID 21624410, 25640183, 22537018
- LMX1B (LIM homeobox transcription factor 1 beta): ExTRI2; PMID 19332307
- LRP1: ExTRI2; PMID 15161872
- LRP6: ExTRI2; PMID 21987573
- LYVE1: ExTRI2 (4 up, 0 down); PMID 27626281, 30798579, 21311040
- MAFB: ExTRI2 (2 up, 1 down); PMID 29472102, 18336581, 15172683
- MAP1B (microtubule associated protein 1B): ExTRI2; PMID 8980007
- MAP2: ExTRI2 (8 up, 1 down); PMID 15774313, 12557008, 9420078, 12753072, 25947109, 28005222, 25614888, 22804708 and 1 more
- MAP2K1: ExTRI2 (2 up, 0 down); PMID 11313884, 22491947
- MAP2K4: ExTRI2; PMID 21572099
- MAP2K7: ExTRI2 (2 up, 0 down); PMID 21572099, 17145761
- MAP3K1: ExTRI2; PMID 8728040
- MAP3K14: ExTRI2; PMID 15114132
- MAP3K7: ExTRI2; PMID 36100336
- MAPK1: ExTRI2 (62 up, 2 down); PMID 27376575, 29776409, 14872495, 15537505, 7698246, 17145761, 30895013, 10955916 and 50 more
- MAPK14: ExTRI2 (6 up, 4 down); PMID 18583302, 38125365, 20522957, 15249224, 10646118, 15310753, 10364180, 18571718 and 1 more
- MAPK3 (mitogen-activated protein kinase 3): ExTRI2 (10 up, 0 down); PMID 11241670, 15492855, 24357720, 9299466, 17020773, 11324421, 8400459, 10872843 and 2 more
- MAPK7: ExTRI2 (2 up, 0 down); PMID 23564643, 11884280
- MAPK8: ExTRI2 (12 up, 0 down); PMID 20808927, 26939902, 19616043, 22544632, 17710215, 19995368, 38125365, 17541028 and 4 more
- MAPK9: ExTRI2; PMID 21572099
